MNXR110212: R06395

Reaction: (3S,6R)-6-hydroxy-3-isopropenylheptanoate = (3S)-3-isopropenyl-6-oxoheptanoate
Not balanced or not checked.
Compounds:
- (3S,6R)-6-hydroxy-3-isopropenylheptanoate (MNXM2891; chebi:64226), C10H17O3, charge -1, SMILES C=C(C)[C@@H](CC[C@@H](C)O)CC(=O)[O-]
- (3S)-3-isopropenyl-6-oxoheptanoate (MNXM4178; chebi:211), C10H15O3, charge -1, SMILES C=C(C)[C@@H](CCC(C)=O)CC(=O)[O-]

The same reaction in each source database:
- KEGG R06395: (3S)-6-Hydroxy-3-isopropenyl-heptanoate <=> (3S)-3-Isopropenyl-6-oxoheptanoate
- ModelSEED rxn04261 (R06395): (3S)-6-Hydroxy-3-isopropenyl-heptanoate = 2 H+ + (3S)-3-Isopropenyl-6-oxoheptanoate
